Diphosphoinositol polyphosphate phosphohydrolase 2 (gene NUDT4, UniProt Q9NZJ9, HMDBP08782, locus 12q21); also called DIPP-2, Diadenosine 5',5'''-P1,P6-hexaphosphate hydrolase 2, Nucleoside diphosphate-linked moiety X motif 4, Nudix motif 4

Organism: Homo sapiens
EC: 3.6.1.52, 3.6.1.61
Location: Cytoplasm
General function: Involved in hydrolase activity
Specific function: Cleaves a beta-phosphate from the diphosphate groups in PP-InsP5 (diphosphoinositol pentakisphosphate), PP-InsP4 and [PP]2-InsP4 (bisdiphosphoinositol tetrakisphosphate), suggesting that it may play a role in signal transduction. Also able to catalyze the hydrolysis of dinucleoside oligophosphate Ap6A, but not Ap5A. The major reaction products are ADP and p4a from Ap6A. Also able to hydrolyze 5-phosphoribose 1-diphosphate.
Domains: NUDIX (PF00293)

Reactions:
Diphospho-myo-inositol polyphosphate + Water = myo-inositol polyphosphate + Phosphate (experimental data)

Associated metabolites:
Magnesium; Manganese; Phosphate; Water; myo-Inositol hexakisphosphate; 5-Diphosphoinositol pentakisphosphate

Gene Ontology:
Biological process: regulation of RNA export from nucleus; intracellular transport; cyclic-nucleotide-mediated signaling; cyclic nucleotide metabolic process; calcium-mediated signaling
Cellular component: cytoplasm; intracellular
Function: hydrolase activity; catalytic activity
Molecular function: diphosphoinositol-polyphosphate diphosphatase activity; inositol-5-diphosphate-1,2,3,4,6-pentakisphosphate diphosphatase activity; inositol-3-diphosphate-1,2,4,5,6-pentakisphosphate diphosphatase activity; inositol-3,5-bisdiphosphate-2,3,4,6-tetrakisphosphate 5-diphosphatase activity; inositol-1-diphosphate-2,3,4,5,6-pentakisphosphate diphosphatase activity; inositol-1,5-bisdiphosphate-2,3,4,6-tetrakisphosphate 5-diphosphatase activity; inositol-1,5-bisdiphosphate-2,3,4,6-tetrakisphosphate 1-diphosphatase activity; inositol diphosphate tetrakisphosphate diphosphatase activity; snoRNA binding; metal ion binding

References:
PMID 14702039, PMID 15489334, PMID 17974005, PMID 9455484, PMID 12121577, PMID 12370170, PMID 10777568